MNXR176874: RXN-5082.c

Reaction: H(+) (MNXM1) + O2 (MNXM735438) + NADPH (MNXM738702) + 2-methylpropanenitrile (MNXM8069) = 2-hydroxy-2-methylpropanenitrile (MNXM2066) + NADP(+) (MNXM5) + H2O (WATER)
Mass and charge balanced.
Compounds:
- H(+) (MNXM1; mnx:PROTON), H, charge 1, SMILES [H+]
- O2 (MNXM735438; chebi:15379), O2, charge 0, SMILES O=O
- NADPH (MNXM738702; chebi:57783), C21H26N7O17P3, charge -4, SMILES NC(=O)C1=CN([C@@H]2O[C@H](COP(=O)([O-])OP(=O)([O-])OC[C@H]3O[C@@H](N4C=NC5=C4N=CN=C5N)[C@H](OP(=O)([O-])[O-])[C@@H]3O)[C@@H](O)[C@H]2O)C=CC1
- 2-methylpropanenitrile (MNXM8069; chebi:28638), C4H7N, charge 0, SMILES CC(C)C#N
- 2-hydroxy-2-methylpropanenitrile (MNXM2066; chebi:15348), C4H7NO, charge 0, SMILES CC(C)(O)C#N
- NADP(+) (MNXM5; chebi:58349), C21H25N7O17P3, charge -3, SMILES NC(=O)C1=CC=C[N+]([C@@H]2O[C@H](COP(=O)([O-])OP(=O)([O-])OC[C@H]3O[C@@H](N4C=NC5=C4N=CN=C5N)[C@H](OP(=O)([O-])[O-])[C@@H]3O)[C@@H](O)[C@H]2O)=C1
- H2O (WATER; mnx:WATER), H2O, charge 0, SMILES [H]O[H]
EC numbers: 1.14.13.-

The same reaction in each source database:
- ModelSEED rxn24045 (RXN-5082.c): NADPH + O2 + H+ + Isobutyronitrile = H2O + NADP + Acetone cyanhydrin
